Flavonoid biosynthesis in Aloe arborescens (Kidachi aloe)

Class: Secondary metabolite biosynthesis

Member: Aloesone synthase, gene PKS3, UniProt C4MBZ5, EC 2.3.1.-
  Function: Catalyzes the iterative condensations of 6, 7 or 8 molecules of malonyl-CoA to produce various aromatic polyketides. Produces the heptaketide aloesone, the aglycone of aloesin, from 7 molecules of malonyl-CoA as a major product. Also able to produce a hexaketide pyrone, a heptaketide 6-(2-acetyl-3,5-dihydroxybenzyl)-4-hydroxy-2-pyrone, a novel heptaketide 6-(2-(2,4-dihydroxy-6-methylphenyl)-2-oxoethyl)-4-hydroxy-2-pyrone and octaketides SEK4/SEK4b.
Member: Octaketide synthase 2, gene PKS4, UniProt C4NF90, EC 2.3.1.-
  Function: Catalyzes the iterative condensations of 8 molecules of malonyl-CoA to produce aromatic octaketides, SEK4 and SEK4b, the products of the minimal polyketide synthase for the benzoisochromanequinone actinorhodin. May be involved in the biosynthesis of the octaketide barbaloin.
Member: Octaketide synthase 3, gene PKS5, UniProt C4NF91, EC 2.3.1.-
  Function: Catalyzes the iterative condensations of 8 molecules of malonyl-CoA to produce aromatic octaketides, SEK4 and SEK4b, the products of the minimal polyketide synthase for the benzoisochromanequinone actinorhodin. May be involved in the biosynthesis of the octaketide barbaloin.
Member: Octaketide synthase 1, UniProt Q3L7F5, EC 2.3.1.-
  Function: Catalyzes the iterative condensations of 8 molecules of malonyl-CoA to produce aromatic octaketides, SEK4 and SEK4b, the products of the minimal polyketide synthase for the benzoisochromanequinone actinorhodin. May be involved in the biosynthesis of the octaketide barbaloin.
Member: 5,7-dihydroxy-2-methylchromone synthase, UniProt Q58VP7, EC 2.3.1.216
  5 malonyl-CoA + 4 H(+) = 5,7-dihydroxy-2-methyl-4H-chromen-4-one + 5 CO2 + 5 CoA + H2O [RHEA:34839] PMID:15686354
